Left side:
- all-trans-beta-carotene [β-carotene]: CHEBI:17579; formula C40H56, charge 0; SMILES CC1=C(/C=C/C(C)=C/C=C/C(C)=C/C=C/C=C(C)/C=C/C=C(C)/C=C/C2=C(C)CCCC2(C)C)C(C)(C)CCC1
- O2 [dioxygen]: CHEBI:15379; formula O2, charge 0; SMILES O=O
- 2 x reduced [2Fe-2S]-[ferredoxin]: GENERIC:10001; reactive part [2Fe-2S](1+) (CHEBI:33738)
- 2 x H(+) [hydron]: CHEBI:15378; formula H, charge 1; SMILES [H+]
Right side:
- beta-cryptoxanthin [β-cryptoxanthin]: CHEBI:10362; formula C40H56O, charge 0; SMILES CC1=C(/C=C/C(C)=C/C=C/C(C)=C/C=C/C=C(C)/C=C/C=C(C)/C=C/C2=C(C)C[C@@H](O)CC2(C)C)C(C)(C)CCC1
- H2O [water]: CHEBI:15377; formula H2O, charge 0; SMILES O
- 2 x oxidized [2Fe-2S]-[ferredoxin]: GENERIC:10000; reactive part [2Fe-2S](2+) (CHEBI:33737)
Reaction SMILES (left to right): CC1=C(/C=C/C(C)=C/C=C/C(C)=C/C=C/C=C(C)/C=C/C=C(C)/C=C/C2=C(C)CCCC2(C)C)C(C)(C)CCC1.S1[Fe]S[Fe+]1.S1[Fe]S[Fe+]1.O=O.[H+].[H+]>>CC1=C(/C=C/C(C)=C/C=C/C(C)=C/C=C/C=C(C)/C=C/C=C(C)/C=C/C2=C(C)C[C@@H](O)CC2(C)C)C(C)(C)CCC1.S1[Fe+]S[Fe+]1.S1[Fe+]S[Fe+]1.[H]O[H]
Status: approved, chemically balanced.

Enzymes curated in Swiss-Prot (2 proteins, 1 organisms):
- Capsicum annuum (Capsicum pepper): CA2, Beta-carotene hydroxylase 2, chloroplastic (O49814; physiological direction left-to-right; experimental; PMID:9555077); CA1, Beta-carotene hydroxylase 1, chloroplastic (O49815; physiological direction left-to-right; experimental; PMID:9555077)

Literature: PMID:16614859, PMID:9555077, PMID:10524195, PMID:12591618, PMID:8798688, PMID:9045623, PMID:9523693

These participants make up RHEA:30323: all-trans-beta-carotene + 2 reduced [2Fe-2S]-[ferredoxin] + O2 + 2 H(+) = beta-cryptoxanthin + 2 oxidized [2Fe-2S]-[ferredoxin] + H2O
Cross-references: MetaCyc RXN-8025; KEGG R07558
Comment: RHEA:30323 part of RHEA:30331
